ACTN1
Type: protein
Organism: Homo sapiens
Identifier: P12814
Protein name: Alpha-actinin-1

Curated causal relations that act on it:
- PTPN1 (Tyrosine-protein phosphatase non-receptor type 1) up-regulates ACTN1 by dephosphorylation at Tyr12 (DSQQTNDyMQPEEDW).
  Evidence (PMID 16291744; Homo sapiens): Here we report that protein-tyrosine phosphatase 1b (ptp 1b) is an ?-Actinin phosphatase.
- SHANK1 (SH3 and multiple ankyrin repeat domains protein 1) up-regulates the activity of ACTN1 by relocalization.
  Evidence (PMID 28179641; Homo sapiens, neuron): SHANK proteins are 'master' scaffolding proteins that tether and organize intermediate scaffolding proteins. They are located at excitatory synapses, where they are crucial for proper synaptic development and function. SAPAP proteins subsequently bind to the PDZ domain of members of the SHANK protein family. SHANK proteins then bind to the actin cytoskeleton and to Homer protein, which in turn interacts with mGluRs. Through these extended links, PSD95, SAPAP, SHANK and Homer proteins form a quaternary complex that brings together mGluR and NMDAR complexes in the PSD (FIG. 3).
- SHANK2 (SH3 and multiple ankyrin repeat domains protein 2) up-regulates the activity of ACTN1 by relocalization.
  Evidence (PMID 28179641; Homo sapiens, neuron): SHANK proteins are 'master' scaffolding proteins that tether and organize intermediate scaffolding proteins. They are located at excitatory synapses, where they are crucial for proper synaptic development and function. SAPAP proteins subsequently bind to the PDZ domain of members of the SHANK protein family. SHANK proteins then bind to the actin cytoskeleton and to Homer protein, which in turn interacts with mGluRs. Through these extended links, PSD95, SAPAP, SHANK and Homer proteins form a quaternary complex that brings together mGluR and NMDAR complexes in the PSD (FIG. 3).
- SHANK3 (SH3 and multiple ankyrin repeat domains protein 3) up-regulates the activity of ACTN1 by relocalization.
  Evidence (PMID 28179641; Homo sapiens, neuron): SHANK proteins are 'master' scaffolding proteins that tether and organize intermediate scaffolding proteins. They are located at excitatory synapses, where they are crucial for proper synaptic development and function. SAPAP proteins subsequently bind to the PDZ domain of members of the SHANK protein family. SHANK proteins then bind to the actin cytoskeleton and to Homer protein, which in turn interacts with mGluRs. Through these extended links, PSD95, SAPAP, SHANK and Homer proteins form a quaternary complex that brings together mGluR and NMDAR complexes in the PSD (FIG. 3).
- PTPN1 (Tyrosine-protein phosphatase non-receptor type 1) down-regulates the activity of ACTN1 by dephosphorylation at Tyr12 (DSQQTNDyMQPEEDW).
  Evidence (PMID 16291744; Chlorocebus aethiops, COS-7 cell; down-regulates binding to src): Here we report that protein-tyrosine phosphatase 1B (PTP 1B) is an alpha-actinin phosphatase. PTP 1B-dependent dephosphorylation of alpha-actinin was seen in COS-7 cells No dephosphorylation was observed in cells coexpressing the alpha-actinin phosphorylation mutant Y12F and PTP 1B.  A reversible interaction between alpha-actinin and Src enables the dephosphorylation of alpha-actinin by PTP 1B, releasing Src
- PTK2 (Focal adhesion kinase 1) down-regulates ACTN1 by phosphorylation at Tyr12 (DSQQTNDyMQPEEDW).
  Evidence (PMID 23454549; Homo sapiens): Phosphorylation at y12 by fak reduces _-actinin1's affinity for actin .
- PTK2 (Focal adhesion kinase 1) down-regulates the activity of ACTN1 by phosphorylation at Tyr12 (DSQQTNDyMQPEEDW).
  Evidence (PMID 11369769; Chlorocebus aethiops, COS cell): The cytoskeletal/non-muscle isoform of alpha-actinin is phosphorylated on its actin-binding domain by the focal adhesion kinase tyrosine 12 is the site of phosphorylation. The wild type recombinant protein was not phosphorylated in cells lacking the focal adhesion kinase (fak).Tyrosine phosphorylation reduced the amount of alpha-actinin that cosedimented with actin filaments.